MNXR153846: 2-Amino-4-hydroxy-6-erythro-1 2 3-trihydroxypropyl

Reaction: 2 5-Diamino-6-5'-triphosphoryl-3' 4'-trihydroxy-2'-oxopentyl- amino-4-oxopyrimidine (MNXM1092790) = 7,8-dihydroneopterin 3'-triphosphate (MNXM1369355) + H2O (WATER)
Not balanced or not checked.
Compounds:
- 2 5-Diamino-6-5'-triphosphoryl-3' 4'-trihydroxy-2'-oxopentyl- amino-4-oxopyrimidine (MNXM1092790; biggM:dattoo)
- 7,8-dihydroneopterin 3'-triphosphate (MNXM1369355; chebi:58462), C9H12N5O13P3, charge -4, SMILES NC1=NC2=C(N=C([C@H](O)[C@H](O)COP(=O)([O-])OP(=O)([O-])OP(=O)([O-])[O-])CN2)C(=O)N1
- H2O (WATER; mnx:WATER), H2O, charge 0, SMILES [H]O[H]

The same reaction in each source database:
- BiGG 2A4H6ET (2-Amino-4-hydroxy-6-erythro-1 2 3-trihydroxypropyl): 2-Amino-4-hydroxy-6-(erythro-1,2,3-trihydroxypropyl)dihydropteridine triphosphate + H2O H2O = 2 5-Diamino-6-5'-triphosphoryl-3' 4'-trihydroxy-2'-oxopentyl- amino-4-oxopyrimidine
